Target: ACKR1
Organism: Homo sapiens
Identifier: Q16570
Protein name: Atypical chemokine receptor 1

Regulation collected from pathway and interaction resources:
1. CXCL8 (Interleukin-8) acts on ACKR1 [CellChatDB, CellPhoneDB, CellTalkDB, DIP, DLRP, Fantom5, HINT, HPRD, ICELLNET, InnateDB, Ramilowski2015, STRING, connectomeDB2020, iTALK; PMID 26740381, 17416748, 9921412, 10206993, 7592830, 8558064, 9195930, 15720550, 8132497, 22633458, 10699158, 174]
2. CXCL1 (Growth-regulated alpha protein) activates ACKR1 [CellChatDB, CellPhoneDB, CellTalkDB, DIP, DLRP, Fantom5, HINT, HPMR, HPRD, ICELLNET, InnateDB, Ramilowski2015, STRING, Wang, connectomeDB2020, iTALK; PMID 26740381, 12734373, 7592830, 13679391, 8132497, 9195930, 22633458, 24625696, 10699158, 76]
3. CCL5 (C-C motif chemokine 5) acts on ACKR1 [CellChatDB, CellPhoneDB, CellTalkDB, DLRP, Fantom5, HINT, HPRD, ICELLNET, InnateDB, Ramilowski2015, connectomeDB2020, iTALK; PMID 26740381, 12081195, 17416748, 7592830, 8132497, 9195930, 22633458, 10699158, 17]
4. CCL2 (C-C motif chemokine 2) acts on ACKR1 [CellChatDB, CellPhoneDB, CellTalkDB, DLRP, Fantom5, HINT, HPRD, ICELLNET, InnateDB, Ramilowski2015, STRING, connectomeDB2020, iTALK; PMID 26740381, 13679391, 17416748, 8132497, 22633458, 10699158, 17]
5. CCL11 (Eotaxin) acts on ACKR1 [CellChatDB, CellTalkDB, Cellinker, ICELLNET, LRdb; PMID 26740381, 10699158, 29637711, 22633458]
6. CCL13 (C-C motif chemokine 13) acts on ACKR1 [CellChatDB, CellTalkDB, Cellinker, ICELLNET, LRdb; PMID 26740381, 10699158, 29637711, 22633458]
7. CCL14 (C-C motif chemokine 14) acts on ACKR1 [CellChatDB, CellTalkDB, Cellinker, ICELLNET, LRdb; PMID 26740381, 9405404, 29637711, 22633458]
8. CCL17 (C-C motif chemokine 17) acts on ACKR1 [CellChatDB, CellTalkDB, Cellinker, Fantom5, HPRD, ICELLNET, Ramilowski2015, connectomeDB2020, iTALK; PMID 26740381, 13679391, 22633458, 10699158]
9. CXCL2 (C-X-C motif chemokine 2) acts on ACKR1 [CellChatDB, Cellinker, ICELLNET; PMID 26740381, 29637711, 22633458, 30446388]
10. CCL7 (C-C motif chemokine 7) acts on ACKR1 [CellChatDB, CellTalkDB, Cellinker, Fantom5, HPRD, Ramilowski2015, connectomeDB2020, iTALK; PMID 26740381, 13679391, 10699158]
11. CXCL11 (C-X-C motif chemokine 11) acts on ACKR1 [CellChatDB, CellTalkDB, Cellinker, LRdb; PMID 26740381, 10699158, 29637711]
12. CXCL5 (C-X-C motif chemokine 5) acts on ACKR1 [CellChatDB, CellTalkDB, Cellinker, Fantom5, HPRD, Ramilowski2015, connectomeDB2020, iTALK; PMID 26740381, 13679391, 10699158]
13. CXCL6 (C-X-C motif chemokine 6) acts on ACKR1 [CellChatDB, CellTalkDB, Cellinker, LRdb; PMID 26740381, 10699158, 29637711]
14. CCL8 (C-C motif chemokine 8) acts on ACKR1 [CellChatDB, CellTalkDB, Cellinker, Fantom5, HPRD, Ramilowski2015, connectomeDB2020, iTALK; PMID 26740381, 13679391]
15. CXCL3 (C-X-C motif chemokine 3) acts on ACKR1 [CellChatDB, Cellinker; PMID 26740381, 29637711]
16. PF4 (Platelet factor 4) acts on ACKR1 [CellTalkDB, InnateDB; PMID 32103204, 8132497]
17. PPBP (Platelet basic protein) acts on ACKR1 [CellTalkDB, DLRP, ICELLNET, LRdb, iTALK; PMID 10699158, 22633458]
18. CCL1 (C-C motif chemokine 1) acts on ACKR1 [CellChatDB, Cellinker; PMID 26740381]
19. CCL16 (C-C motif chemokine 16) acts on ACKR1 [CellChatDB, Cellinker; PMID 26740381]
20. CCL18 (C-C motif chemokine 18) acts on ACKR1 [CellChatDB, Cellinker; PMID 26740381]
21. CXCL10 (C-X-C motif chemokine 10) acts on ACKR1 [CellChatDB, Cellinker; PMID 26740381]
22. CXCL13 (C-X-C motif chemokine 13) acts on ACKR1 [CellChatDB, Cellinker; PMID 26740381]
23. CXCL9 (C-X-C motif chemokine 9) acts on ACKR1 [CellChatDB, Cellinker; PMID 26740381]
24. DBP (D site-binding protein) acts on ACKR1 [Cellinker; PMID 29637711]
25. DBP (D site-binding protein) induces transcription of ACKR1 [TRRUST, DoRothEA confidence D; PMID 22122911]
26. Transcription factors without a cited paper, each regulates transcription of ACKR1: GATA2 [HOCOMOCO, ORegAnno, PAZAR, DoRothEA confidence A]

Intercellular roles and location: adhesion, cell adhesion, cell surface, extracellular, intracellular, plasma membrane, plasma membrane transmembrane, receptor, transmembrane